Equation: (2E,6E,10E)-geranylgeranyl diphosphate = bonnadiene + diphosphate
Left side:
- (2E,6E,10E)-geranylgeranyl diphosphate [2-trans,6-trans,10-trans-geranylgeranyl diphosphate(3−)]: CHEBI:58756; formula C20H33O7P2, charge -3; SMILES CC(C)=CCC/C(C)=C/CC/C(C)=C/CC/C(C)=C/COP(=O)([O-])OP(=O)([O-])[O-]
Right side:
- bonnadiene: CHEBI:219774; formula C20H32, charge 0; SMILES CC1=C[C@H]2[C@@H](C(C)C)CCC(C)=C3CC[C@@H](C)[C@@]32CC1
- diphosphate [diphosphate(3−)]: CHEBI:33019; formula HO7P2, charge -3; SMILES O=P([O-])([O-])OP(=O)([O-])O
Reaction SMILES (left to right): CC(C)=CCC/C(C)=C/CC/C(C)=C/CC/C(C)=C/COP(=O)([O-])OP(=O)([O-])[O-]>>[H][C@@]12/C=C(/C)CC[C@]13C(=C(C)CC[C@@H]2C(C)C)CC[C@H]3C.O=P([O-])([O-])OP(=O)([O-])O
Status: approved, chemically balanced.

Enzymes curated in Swiss-Prot (1 proteins, 1 organisms):
- Allokutzneria albata (Kibdelosporangium albatum): SAMN04489726_2557 (A0A1G9UQQ0; physiological direction left-to-right; experimental; PMID:29758116)

Literature: PMID:29758116

Enzyme classification: EC 4.2.3.223, bonnadiene synthase
Cross-references: MetaCyc RXN-24234
Rhea entry RHEA:78979.
